Zbtb17: innate immunity interactions
Curated in InnateDB. Organism: Mus musculus.

Cebpg physically interacts with Zbtb17 (physical interaction). chromatin immunoprecipitation assays, epithelial cell, mammary epithelium, PMID 17471507
Myc physically interacts with Zbtb17 (physical interaction). coimmunoprecipitation, epithelial cell, mammary epithelium, PMID 17471507